KDM5D (lysine (K)-specific demethylase 5D)
Signalling relations curated in SPIKE. Organism: Homo sapiens.

- Downstream: KDM5D inhibits (-) H3 by demethylation, acting on H3C7 [Shi 2007, PMID 17909537]
- Downstream: KDM5D activates (+) the regulation of H3K4-unmet by H3K4-met by demethylation, acting on H3K4-met [Shi 2007, PMID 17909537]